Organism: Saccharolobus solfataricus (strain ATCC 35092 / DSM 1617 / JCM 11322 / P2) (Sulfolobus solfataricus)

Sub-pathway: heme O from protoheme
Step 1 of 1: Protoheme IX farnesyltransferase, gene ctaB (SSO0656), UniProt Q9UX46, EC 2.5.1.141
  heme b + (2E,6E)-farnesyl diphosphate + H2O = Fe(II)-heme o + diphosphate [RHEA:28070]
  Location: Cell membrane; Multi-pass membrane protein
  Function: Converts heme B (protoheme IX) to heme O by substitution of the vinyl group on carbon 2 of heme B porphyrin ring with a hydroxyethyl farnesyl side group.
  Evidence for the pathway: by sequence model

Pathway: heme O biosynthesis (porphyrin-containing compound metabolism) in Saccharolobus solfataricus (strain ATCC 35092 / DSM 1617 / JCM 11322 / P2) (Sulfolobus solfataricus).
